Reactions recorded in ECMDB (Escherichia coli K-12 MG1655)

Propionyl-CoA + Phosphate <=> Propanoyl phosphate + Coenzyme A (R00921)
Adenosine triphosphate + dTDP <=> ADP + Thymidine 5'-triphosphate (R02093; PMID 21988831)
(S)-Methylmalonyl-CoA <=> Propionyl-CoA + Carbon dioxide (R00923)
Propinol adenylate + Coenzyme A <=> Adenosine monophosphate + Propionyl-CoA (R00926)
Propionyl-CoA + Acetyl-CoA <=> Coenzyme A + 2-Methylacetoacetyl-CoA (R00927)
Methylcitric acid + Coenzyme A <=> Propionyl-CoA + Oxalacetic acid + Water (R00931)
Tetrahydrofolic acid + NAD <=> Dihydrofolic acid + NADH + Hydrogen ion (R00936)
Tetrahydrofolic acid + 2 NAD <=> Folic acid + 2 NADH + 2 Hydrogen ion (R00937)
Tetrahydrofolic acid + NADP <=> Dihydrofolic acid + NADPH + Hydrogen ion (R00939)
Tetrahydrofolic acid + 2 NADP <=> Folic acid + 2 NADPH + 2 Hydrogen ion (R00940)
Adenosine triphosphate + Tetrahydrofolic acid + L-Glutamate <=> ADP + Phosphate + Tetrahydrofolyl-[Glu](2) (R00942)
N10-Formyl-THF + Water <=> Formic acid + Tetrahydrofolic acid (R00944)
5,10-Methylene-THF + Glycine + Water <=> Tetrahydrofolic acid + L-Serine (R00945)
5-Methyltetrahydrofolic acid + L-Homocysteine <=> Tetrahydrofolic acid + L-Methionine (R00946)
Glucose 1-phosphate + Water <=> alpha-D-Glucose + Phosphate (R00947)
Adenosine triphosphate + Glucose 1-phosphate <=> Pyrophosphate + ADP-Glucose (R00948)
Inosine triphosphate + Cytidine <=> IDP + Cytidine monophosphate (R00962)
Uridine 5'-monophosphate + Water <=> Uridine + Phosphate (R00963)
Adenosine triphosphate + Uridine <=> ADP + Uridine 5'-monophosphate (R00964; PMID 22102590)
Orotidylic acid <=> Uridine 5'-monophosphate + Carbon dioxide (R00965)
Adenosine monophosphate + Water => Adenosine + Phosphate (PMID 21988831)
Uridine 5'-monophosphate + Pyrophosphate <=> Uracil + Phosphoribosyl pyrophosphate (R00966)
Uridine triphosphate + Uridine <=> Uridine 5'-diphosphate + Uridine 5'-monophosphate (R00967)
Guanosine triphosphate + Uridine <=> Guanosine diphosphate + Uridine 5'-monophosphate (R00968)
Inosine triphosphate + Uridine <=> IDP + Uridine 5'-monophosphate (R00970)
Chorismate + Ammonia <=> 2-Aminobenzoic acid + Pyruvic acid + Water (R00985)
Chorismate + L-Glutamine <=> 2-Aminobenzoic acid + Pyruvic acid + L-Glutamate (R00986)
2-Ketobutyric acid + Carbon dioxide + NADH + Hydrogen ion <=> D-Erythro-3-Methylmalate + NAD (R00994)
L-Threonine <=> 2-Ketobutyric acid + Ammonia (R00996)
O-Succinyl-L-homoserine + Water <=> 2-Ketobutyric acid + Succinic acid + Ammonia (R00999)
Cytidine monophosphate + Water => Cytidine + Phosphate (PMID 21988831)
Adenosine triphosphate + Dihydroxyacetone <=> ADP + Dihydroxyacetone phosphate (R01011)
D-Glyceraldehyde 3-phosphate <=> Dihydroxyacetone phosphate (R01015)
Choline + Acceptor <=> Betaine aldehyde + Reduced acceptor (R01025)
Glycerophosphocholine + Water <=> Choline + Glycerol 3-phosphate (R01030)
Adenosine triphosphate + D-Ribose-5-phosphate <=> Adenosine monophosphate + Phosphoribosyl pyrophosphate (R01049)
Adenosine triphosphate + Ribose <=> ADP + D-Ribose-5-phosphate (R01051)
Adenosine diphosphate ribose + Water <=> Adenosine monophosphate + D-Ribose-5-phosphate (R01054)
D-Ribose-5-phosphate <=> D-Ribulose 5-phosphate (R01056)
Water + Uridine 5'-monophosphate => Phosphate + Uridine (PMID 21988831)
alpha-D-Ribose 1-phosphate + Ribose-1-phosphate <=> D-Ribose-5-phosphate (R01057)
D-Glyceraldehyde 3-phosphate + Phosphate + NAD <=> Glyceric acid 1,3-biphosphate + NADH + Hydrogen ion (R01061)
Fructose 6-phosphate + D-Glyceraldehyde 3-phosphate <=> D-Erythrose 4-phosphate + Xylulose 5-phosphate (R01067)
beta-D-Fructose 1,6-bisphosphate <=> Dihydroxyacetone phosphate + D-Glyceraldehyde 3-phosphate (R01070)
Phosphoribosyl-ATP + Pyrophosphate <=> Adenosine triphosphate + Phosphoribosyl pyrophosphate (R01071)
5-Phosphoribosylamine + Pyrophosphate + L-Glutamate <=> L-Glutamine + Phosphoribosyl pyrophosphate + Water (R01072)
Water + Xanthylic acid => Phosphate + Xanthosine (PMID 21988831)
N-(5-Phospho-D-ribosyl)anthranilate + Pyrophosphate <=> 2-Aminobenzoic acid + Phosphoribosyl pyrophosphate (R01073)
Adenosine triphosphate + Biotin <=> Pyrophosphate + Biotinyl-5'-AMP (R01074)
Dethiobiotin + Sulfur donor + 2 S-Adenosylmethionine + 2 e- + 2 Hydrogen ion <=> Biotin + 2 L-Methionine + 2 5'-Deoxyadenosine (R01078)
L-Malic acid <=> Fumaric acid + Water (R01082)
L-Leucine + alpha-Ketoglutarate <=> 4-Methyl-2-oxopentanoate + L-Glutamate + Ketoleucine (R01090)
Adenosine triphosphate + D-Galactose <=> ADP + Galactose 1-phosphate (R01092)
Melibiose + Water <=> D-Galactose + D-Glucose (R01101)
Raffinose + Water <=> D-Galactose + Sucrose (R01103)
Galactosylglycerol + Water <=> D-Galactose + Glycerol (R01104)
Galactan + Water <=> D-Galactose + Galactan (R01105)
2 Ferricytochrome c + Nitrite + Water <=> Nitrate + 2 Ferrocytochrome c + 2 Hydrogen ion (R01106)
Dimethylallylpyrophosphate + tRNA <=> Pyrophosphate + tRNA containing 6-isopentenyladenosine (R01122)
Inosinic acid + Water <=> Inosine + Phosphate (R01126)